Reactions and enzymes of one metabolic pathway
- lycopene elongase/hydratase (flavuxanthin-forming) (EC 2.5.1.149): Dimethylallyl diphosphate + Lycopene + Acceptor + H2O <=> Nonaflavuxanthin + Reduced acceptor + Diphosphate
   note: This conversion involves both a prenylation and a hydroxylation reaction |CITS: [11511870][11432736][20802040]|.; natural substrates, generic
   ids: MetaCyc RXN18HP-8
- lycopene elongase/hydratase (flavuxanthin-forming) (EC 2.5.1.149): Dimethylallyl diphosphate + Nonaflavuxanthin + Acceptor + H2O <=> Flavuxanthin + Reduced acceptor + Diphosphate
   note: This conversion involves both a prenylation and a hydroxylation reaction |CITS: [11511870][11432736][20802040]|.; natural substrates, generic
   ids: MetaCyc RXN18HP-9
-  (EC 2.4.1.M35): UDP-alpha-D-glucose + decaprenoxanthin monoglucoside = decaprenoxanthin diglucoside + UDP + H+
   note: natural substrates
   ids: MetaCyc RXN-19174
-  (EC 2.4.1.M35): UDP-alpha-D-glucose + decaprenoxanthin = decaprenoxanthin monoglucoside + UDP + H+
   note: natural substrates
   ids: MetaCyc RXN18HP-7
-  (EC 5.5.1.M9): flavuxanthin = decaprenoxanthin
   note: natural substrates
   ids: MetaCyc RXN18HP-6
Gene names in square brackets are Swiss-Prot proteins with that EC number.

Pathway: decaprenoxanthin diglucoside biosynthesis (MetaCyc pathway; reactions matched in BKMS-react)